Ortholog: Straboviridae tail fiber assembly protein
KEGG ortholog K26805
Symbol: gp38

Pathways
Virion - Bacteriophages T4 and T7 (map03259)

Functional classification
KEGG Orthology (KO) > Brite Hierarchies > Viral protein families > Viral proteins
Viral proteins > dsDNA viruses (phages) > Escherichia phage

References
Montag D et al. Receptor-recognizing proteins of T-even type bacteriophages. Constant and hypervariable regions and an unusual case of evolution. J Mol Biol 196:165-74 (1987) PMID:2958637
Hashemolhosseini S et al. Determinants of receptor specificity of coliphages of the T4 family. A chaperone alters the host range. J Mol Biol 241:524-33 (1994) PMID:8057378
